illr3 (ZFIN:ZDB-GENE-050311-4)
Organism: Danio rerio
Type: Gene Ontology causal activity model

Annotated activities:
- illr3 acts causally upstream of or within positive regulation of natural killer cell mediated cytotoxicity [direct assay: PMID 16467987]